Relations of Saccharomyces cerevisiae 2,3-dihydroxy-3-methylbutanoic acid in KEGG, through Pathway Commons
The pairs below are inferred automatically from reactions and complexes. Any citations are for those, not for the pair itself.

2,3-dihydroxy-3-methylbutanoic acid is produced from 2-acetyllactic acid.
2,3-dihydroxy-3-methylbutanoic acid is used to produce 3-methyl-2-oxobutanoic acid.